Exchange and demand reactions in Candida albicans
Subsystem of MirhakkakSchaeuble2021 - a Candida albicans genome-scale metabolic model reconstruction (BioModels MODEL2110210002), a genome-scale metabolic model of Candida albicans. It holds 234 reactions.

Boundary reactions, cytosol, both ways: D-glucose; H2O; oxygen; phosphate; Fe2+; sulfate; NH3; acetaldehyde; acetate; bicarbonate; ethanol; CO2; glycerol; 1,3-beta-D-Glucan; (R)-carnitine; (R)-lactate; (R)-mevalonate; (S)-3-methyl-2-oxopentanoate; (R)-malate; 1-acylglycerophosphocholine; 2'-deoxyadenosine; 2'-deoxyguanosine; 2'-deoxyinosine; 2'-deoxyuridine; 2-isopropylmalate; 2-methylbutanol; 2-oxoglutarate; 2-phenylethanol; 2-methylbutanal; 5-aminolevulinate; 8-amino-7-oxononanoate; xanthine; adenine; adenosine 3',5'-bisphosphate; adenosine; allantoate; allantoin; alpha,alpha-Trehalose; D-glucosamine 6-phosphate; citrate; cytidine; cytosine; D-arabinose; D-fructose; D-galactose; D-galacturonate; D-Sorbitol; D-Mannose; D-ribose; D-xylose; deoxycytidine; dTTP; episterol; ergosterol; ethanolamine; ethyl acetate; fecosterol; FMN; folic acid; formate; fumarate; gamma-aminobutyrate; glutathione disulfide; glutathione; glycine; glycolaldehyde; glyoxylate; guanine; guanosine; hypoxanthine; indol-3-ylacetaldehyde; inosine; isoamylol; isobutanol; isobutyraldehyde; L-alanine; L-arabinitol; L-arabinose; L-arginine; L-asparagine; L-aspartate; L-cysteine; L-glutamate; L-glutamine; L-histidine; L-isoleucine; L-leucine; L-lysine; L-methionine; L-phenylalanine; L-proline; L-serine; L-sorbose; L-threonine; L-tryptophan; L-tyrosine; L-valine; lanosterol; laurate; maltose; nicotinate; NMN; octanoate; D-ornithine; L-ornithine; oxaloacetate; palmitate; palmitoleate; pectin; phenethyl acetate; phenylacetaldehyde; putrescine; pyridoxine; pyruvate; riboflavin; S-adenosyl-L-methionine; S-methyl-L-methionine; sn-glycero-3-phosphocholine; spermidine; spermine; stearate; succinate; sucrose; thiamin diphosphate; thiamin; TMP; thymidine; tryptophol; uracil; urea; uridine; xanthosine; xylitol; zymosterol; 14-demethyllanosterol; ergosta-5,7,22,24(28)-tetraen-3beta-ol; butyrate; raffinose; melibiose; (R)-pantothenate; 2-deoxy-D-glucose 6-phosphate; 3',5'-cyclic AMP; O-phospho-L-serine; D-glucosamine; thiosulfate; L-citrulline; methylamine; 2-phenylethylamine; agmatine; adenosine 2'-monophosphate.

Boundary reactions, cytosol, both ways: AMP; ala-asp; diphosphate; gly-met; 5-oxo-L-proline; maltotriose; biuret; L-homoserine; 2-Acetamido-2-deoxy-D-mannose; 4-hydroxyphenylacetate; 3-sulfino-L-alanine; phosphoenolpyruvate; UMP; alpha-D-glucose 1-phosphate; 2-oxobutanoate; ala-leu; guanosine 2'-monophosphate; L-alanyl-L-glutamine; L-threonine O-3-phosphate; tyramine; formamide; choline phosphate; 1,2-Propanediol; 2-deoxy-D-glucose; D-mannose 6-phosphate; cytidine 2'-monophosphate; 2-phosphoglycolate; L-Ala-L-Glu; CMP; 2',3'-Cyclic GMP; L-methionine S-oxide; gly-gln; 2',3'-cyclic AMP; 2',3'-Cyclic UMP; cytidine 2',3'-cyclic monophosphate; D-methionine; D-mannose 1-phosphate; 2-phospho-D-glycerate; (S)-malate; GMP; D-O-Phosphoserine; N-acetyl-L-glutamate; 4-hydroxybenzoate; ala-his; 3',5'-cyclic GMP; 3',5'-cyclic CMP; 5-aminopentanoate; histamine; Cystathionine; urate; dTMP; D-glucose 6-phosphate; acetoacetate; glycolate; propionate; Cys-Gly; gly-asn; ala-gly; aminoacetaldehyde; D-mannitol; D-fructose 6-phosphate; uridine 2'-monophosphate; 6-Phospho-D-gluconate; Ethanolamine phosphate; ala-thr; (S)-lactate; glycerone; Dextrin; 4-imidazoleacetate; acetamide; glycyl-L-glutamate; 3-phospho-D-glycerate; D-gluconate; taurine; myo-inositol; hypotaurine; L-cysteate; decanoate; 2-Acetamido-2-deoxy-D-glucose; ethylamine; PPPi; carbamoyl phosphate; myo-inositol hexakisphosphate; lipoamide.